Phosphatidylethanolamine biosynthesis in Mycobacterium leprae (strain Br4923)

Class: Phospholipid metabolism

Sub-pathway: phosphatidylethanolamine from CDP-diacylglycerol
Step 2 of 2: Phosphatidylserine decarboxylase proenzyme, gene psd (MLBr00311), UniProt B8ZUA0, EC 4.1.1.65
  a 1,2-diacyl-sn-glycero-3-phospho-L-serine + H(+) = a 1,2-diacyl-sn-glycero-3-phosphoethanolamine + CO2 [RHEA:20828]
  Cofactors: pyruvate
  Location: Cell membrane; Peripheral membrane protein
  Function: Catalyzes the formation of phosphatidylethanolamine (PtdEtn) from phosphatidylserine (PtdSer).
  Evidence for the pathway: by sequence model
